ZNF428 (Homo sapiens): relations recorded in Comparative Toxicogenomics Database
Pathway Commons computed the links between genes from records about chemicals. Many just mean that two genes share a chemical or a treatment in the cited papers.

ZNF428 has its expression controlled by FGF2 [PMID 37664457]; NOG [PMID 27188386]; PPARA [PMID 19710929].
ZNF428 has its state changed by ABCC1 [PMID 12018890, 23052202, 26598702]; AQP9 [PMID 15336539, 16968895, 19100828, 23563754, 25953102, 26598702]; CSF3 [PMID 22940758, 26598702]; SLC2A1 [PMID 17064664, 26598702].
ZNF428 is affected by 17beta-estradiol [PMID 17404688]; Aflatoxin B2 alpha [PMID 30157460]; Arsenic Trioxide [PMID 26598702]; Cuprizon [PMID 34122009]; aflatoxin B1 [PMID 30157460]; aristolochic acid A [PMID 33212167]; benzo[a]pyrene [PMID 27901495, 30157460]; bisphenol A [PMID 33376534]; cannabidiol [PMID 34122009]; crocidolite asbestos [PMID 29523930]; dorsomorphin [PMID 27188386]; entinostat [PMID 27188386]; paracetamol [PMID 22230336]; pirinixic acid [PMID 19710929]; polychlorobiphenyl [PMID 21334430]; potassium chromate [PMID 22714537]; potassium dichromate [PMID 23718831]; progesterone [PMID 17404688]; valproic acid [PMID 23179753, 25979313, 26272509, 27188386, 29154799]; vorinostat [PMID 27188386].